Published model iZM363: genome-scale metabolic model of an organism that the file does not name

The model has 880 reactions, 904 metabolites and 0 genes. Metabolites by compartment: no Compartment 779, extracellular 125.
The model file names no subsystems; reactions are grouped by the subsystem or pathway that their identifiers have in BiGG, VMH, KEGG or MetaCyc, so a group may be only a fragment of its pathway.

Subsystems (reactions, genes):
- Reactions with no subsystem: 603, 0
- Transport: 148, 0
- Exchange and demand reactions: 122, 0
- Membrane Lipid Metabolism: 6, 0
- Fatty acid synthesis: 1, 0

Biomass reaction Biomass: 0.004 TAG + 82.638 ATP C10H12N5O13P3 + 0.025 carbo + 0.025 cw + 0.027 DNA + 0.028 hopanoids + 0.053 phospholipid + 0.605 protein + 0.195 rna + 0.038 sm => Biomass + 82.638 ADP C10H12N5O10P2